MNXR149579: R06445

Reaction: dTDP-4-dehydro-beta-L-rhamnose = dTDP-4-oxo-2,6-dideoxy-L-mannose
Not balanced or not checked.

The same reaction in each source database:
- KEGG R06445: dTDP-4-dehydro-beta-L-rhamnose <=> dTDP-4-oxo-2,6-dideoxy-L-mannose
- ModelSEED rxn04306 (R06445): dTDP-4-oxo-L-rhamnose = dTDP-4-oxo-2,6-dideoxy-L-mannose
